Organism: Homo sapiens
Source: scConnect, inferred from

Members (55):
1. ADCYAP1, AGT, APLN, AVP, CALCA, CAMP, CCK, CCL11, CCL8, COPA, CORT, CRH, EDN1, EDN3, GAL, GCG, GNRH1, GUCA1A, GUCA1B, HCRT, IAPP, IGF1, INSL5, KNG1, NDP, NMB, NPFF, NPS, NPY, NTS, OXT, PCSK1N, PDYN, PENK, PMCH, PNOC, POMC, PTH2, PYY, QRFP, RSPO1, RSPO2, RSPO3, RSPO4, SST, TAC1, TAC3, TAC4, TRH, UCN
2. UCN2, UCN3, UTS2, UTS2B, VIP

Category: mouse